bbip1 (ZFIN:ZDB-GENE-050208-445)
GO-CAM causal activity model. Organism: Danio rerio.

Annotated activities:
- bbip1 acts causally upstream of or within melanosome transport [PMID 19081074]
- bbip1 acts causally upstream of or within Kupffer's vesicle development [PMID 19081074]